Olfr239 (MGI:MGI:3030073)
GO-CAM causal activity model. Organism: Mus musculus.

Annotated activities:
- Or10h1 acts causally upstream of or within G protein-coupled receptor signaling pathway [PMID 14611657]
- Or10h1 acts causally upstream of or within sensory perception of smell [PMID 14611657]
- Or10h1 has olfactory receptor activity [PMID 14611657]
Other statements:
- Or10h1 (located in membrane) [PMID 14611657]